SPC19 (SGD:S000002609)
Organism: Saccharomyces cerevisiae S288C
Type: Gene Ontology causal activity model

Annotated activities:
- SPC19 acts in positive regulation of microtubule polymerization [PMID 15664196]
- SPC19 acts in attachment of spindle microtubules to kinetochore [PMID 17620411]
- SPC19 acts in positive regulation of attachment of spindle microtubules to kinetochore [PMID 20479468]
Other statements:
- SPC19 (contributes to microtubule binding) [PMID 16777964]
- SPC19 (contributes to microtubule plus-end binding) [PMID 17620411]
- SPC19 (part of DASH complex) [PMID 15640796]